CASK: innate immunity interactions
Curated in InnateDB. Organism: Homo sapiens.

- CASK interacts with ELAVL1 (physical association; CASK rna). anti bait coimmunoprecipitation, epithelial cell, cervical cancer cell line, PMID 19322201
- ERBB2IP physically interacts with CASK (physical interaction). peptide array, PMID 15123239; unspecified method, PMID 15123239